STX5: pathway-derived functional interactions
Reactome functional interaction network. Organism: Homo sapiens.

- STX5 acts on [catalysis, same complex, shared input] BAG6, GET4, SGTA, UBL4A.
- STX5 acts on and is acted on by [catalysis, same complex, shared input] GET3.
- STX5 acts on and is acted on by [catalysis, shared input] ALDH3A2, CYB5A, EMD, HMOX1, OTOF, SEC61B, SEC61G, SERP1, STX1A, UBE2J2, VAMP2, VAPA.
- STX5 is acted on by [activation] RAB33B.
- STX5 is acted on by [catalysis] CSNK1D.
- STX5 is functionally linked, without direction, to [same complex, same reaction] TRAPPC2B.
- STX5 is functionally linked, without direction, to [same complex, shared input] ANK1, ANK2, ANK3, ARCN1, BET1, CAMLG, CD55, CD59, COG1, COG2, COG3, COG4, COG5, COG6, COG7, COG8, COPA, COPB1, COPB2, COPE, COPG1, COPG2, COPZ1, COPZ2, CUX1, FOLR1, GET1, GOLGA2, GOLGA5, GOLGB1, GOLIM4, GORASP1, GOSR1, GOSR2, INS, KDELR1, NAPA, NSF, RAB1A, RAB1B, SAR1B, SCFD1, SEC13, SEC16A, SEC16B, SEC22B, SEC23A, SEC23IP, SEC24A, SEC24B, SEC24C, SEC24D, SEC31A, SPTA1, SPTAN1, SPTB, SPTBN1, SPTBN2, SPTBN4, SPTBN5, TFG, TMED10, TMED2, TMED3, TMED7, TMED9, TMEM115, TRAPPC1, TRAPPC10, TRAPPC2L, TRAPPC3, TRAPPC4, TRAPPC5, TRAPPC6A, TRAPPC6B, TRAPPC9, USO1, YKT6.
- STX5 is functionally linked, without direction, to [same complex] BET1L.
- STX5 is functionally linked, without direction, to [shared input] AREG, CNIH1, CNIH2, CNIH3, COL7A1, CTSC, CTSZ, F5, F8, GRIA1, LMAN1, MCFD2, SERPINA1, TGFA.